MNXR177655: RXN0-3501.cp

Reaction: PMF [side 1] + nitrite [side 1] + a menaquinone [side 1] + H2O [side 1] = PMF [side 2] + nitrate [side 1] + a menaquinol [side 1]
Not balanced or not checked. Transport between compartments.
EC numbers: 1.7.5.1 (nitrate reductase (quinone))

The same reaction in each source database:
- ModelSEED rxn26054 (RXN0-3501.cp): H+ [outside] + Nitrate [inside] + Menaquinols [inside] = H2O [inside] + Nitrite [inside] + Menaquinones [inside]
